8-Hydroxydaidzein, an Isoflavone from Fermented Soybean, Induces Autophagy, Apoptosis, Differentiation, and Degradation of Oncoprotein BCR-ABL in K562 Cells
PMC7696406

Candidate Homo sapiens genes, from OCR of the figure and alias matching: DAO, SRF, TNF, TRADD, FAS, MAX, MEF2C, CD14, TAB2, ECSIT
